L-proline biosynthesis in Legionella pneumophila (strain Lens)

Class: Amino-acid biosynthesis

Sub-pathway: L-glutamate 5-semialdehyde from L-glutamate
Step 2 of 2: Gamma-glutamyl phosphate reductase, gene proA (lpl1415), UniProt Q5WWN7, EC 1.2.1.41
  L-glutamate 5-semialdehyde + phosphate + NADP(+) = L-glutamyl 5-phosphate + NADPH + H(+) [RHEA:19541]
  Location: Cytoplasm
  Function: Catalyzes the NADPH-dependent reduction of L-glutamate 5-phosphate into L-glutamate 5-semialdehyde and phosphate. The product spontaneously undergoes cyclization to form 1-pyrroline-5-carboxylate.
  Evidence for the pathway: by sequence model
